Organism: Homo sapiens

Regulation collected from pathway and interaction resources:
1. FBN1 (Fibrillin-1) inhibits [this gene product] [SIGNOR; PMID 19570982]
2. Signalling regulators without a cited paper, each activates [this gene product]: TGFB1 [Wang]
3. FOXP3 (Forkhead box protein P3) regulates transcription of [this gene product] [HTRIdb; PMID 20554955]
4. SMAD2 (SMAD family member 2) induces transcription of [this gene product] [ExTRI, NTNU.Curated; PMID 16837650]
5. SMAD3 (SMAD family member 3) induces transcription of [this gene product] [ExTRI, NTNU.Curated; PMID 16837650]
6. hsa-miR-200c targets the mRNA of [this gene product] [miRTarBase; PMID 22569286, 22685266]
7. Binding partners, no direction known: ATN1 [HPRD, SPIKE; PMID 16713569]; EFEMP2 [IntAct, Lit-BM-17; PMID 19570982]; GFI1B [HPRD, SPIKE; PMID 16713569]; LOXL1 [HINT, HPRD, Lit-BM-17, SPIKE; PMID 14745449, 19570982, 16713569]; LPA [HPRD, SPIKE; PMID 12111551, 16713569]; LTBP2 [DOMINO, SPIKE; PMID 17581631]; NUFIP2 [HINT, HuRI, IntAct; PMID 33961781, 21653829, 32296183]; TOP3B [HPRD, SPIKE; PMID 11549288, 16713569]

Intercellular roles and location: adhesion, ecm, extracellular, matrix adhesion, secreted

Target: FBLN5
Identifier: Q9UBX5
Protein name: Fibulin-5